Dmxl1 mouse PMID:38984989
GO-CAM causal activity model. Organism: Mus musculus.
Gene products: Dmxl1

Activities:
1. activity of Dmxl1 [PMID 38984989]
   is causally upstream of or within proton-transporting V-type ATPase complex assembly [PMID 38984989]

2. activity of Dmxl1 [PMID 38984989]
   is causally upstream of or within regulation of protein localization [PMID 38984989]

3. activity of Dmxl1 [PMID 38984989]
   is causally upstream of or within obsolete regulation of proton-transporting ATPase activity, rotational mechanism [PMID 38984989]

4. activity of Dmxl1 [PMID 38984989]
   is causally upstream of or within regulation of protein binding [PMID 38984989]